MYL12A
Type: protein
Organism: Homo sapiens
Identifier: P19105
Protein name: Myosin regulatory light chain 12A

Curated causal relations that act on it:
- DAPK1 (Death-associated protein kinase 1) up-regulates the activity of MYL12A by phosphorylation at Ser19 (KRPQRATsNVFAMFD), Thr18 (KKRPQRAtSNVFAMF).
  Evidence (PMID 11485996; Homo sapiens, HeLa cell): DAPK Phosphorylates Myosin II RLC in Vitro and in Vivo. Together these results show that similar to the conventional MLCKs, Ser-19 is the primary RLC residue phosphorylated by DAPK and that phosphorylation of Thr-18 is also possible.
- PAK2 (Serine/threonine-protein kinase PAK 2) up-regulates the activity of MYL12A by phosphorylation at Ser19 (KRPQRATsNVFAMFD).
  Evidence (PMID 10047984; in vitro): In this study we report that gamma-PAK, which is activated by the GTP-binding proteins Cdc42 and Rac, catalyses phosphorylation of intact non-muscle myosin II and isolated recombinant RLC. Phosphopeptide maps and phosphoamino acid analysis revealed that gamma-PAK phosphorylates Ser-19 but does not phosphorylate Thr-18.Taken together, these data suggest that myosin II activation by the p21-activated family of kinases may be physiologically important in regulating cytoskeletal organization.
- ROCK1 (Rho-associated protein kinase 1) up-regulates the activity of MYL12A by phosphorylation at Ser19 (KRPQRATsNVFAMFD), Thr18 (KKRPQRAtSNVFAMF).
  Evidence (PMID 12185584; Homo sapiens, HeLa cell): Phosphorylation of myosin II regulatory light chain (MRLC) is important for cell motility and cytokinesis in nonmuscle cells. Although the regulation of monophosphorylated MRLC at serine 19 throughout the cell cycle was examined in detail, MRLC diphosphorylation at both threonine 18 and serine 19 is still unclear. Here we found that Rho-kinase has an activity for MRLC diphosphorylation in nonmuscle cells using sequential column chromatographies. we showed that the inhibition of Rho-kinase reduced diphosphorylated MRLC in the center of cells even in the presence of phosphatase inhibitor, suggesting that Rho-kinase directly diphosphorylates MRLC (red arrow in Figure 6). Taken together, we propose a model of diphosphorylation of MRLC through dual pathways of both the direct phosphorylation and the inhibition of myosin phosphatase by Rho-kinase (Figure 6).
  Evidence (PMID 12185584; Homo sapiens): Phosphorylation of myosin II regulatory light chain (MRLC) is important for cell motility and cytokinesis in nonmuscle cells. Although the regulation of monophosphorylated MRLC at serine 19 throughout the cell cycle was examined in detail, MRLC diphosphorylation at both threonine 18 and serine 19 is still unclear. Here we found that Rho-kinase has an activity for MRLC diphosphorylation in nonmuscle cells using sequential column chromatographies.